Pathway figure: Common highly linked molecules and their most significantly related signaling pathways and functions in the “matrine-CRC” merged network
Paper: Matrine Ameliorates Colorectal Cancer in Rats via Inhibition of HMGB1 Signaling and Downregulation of IL-6, TNF-α, and HMGB1. Huizhen Fan, et al. J Immunol Res. 2018;2018:5408324. PMC5818890, Figure 4
Text mining of the figure suggests these Homo sapiens genes: GAK, HMGB1, IFNG, TNF, TLR4, BCR, RHO, MSH2, MYC, TP53, CP, MS2, SRC, PTEN, RAN, CA1, GPT, CREBBP, PMS2

Caption: Common highly linked molecules and their most significantly related signaling pathways and functions in the “matrine-CRC” merged network. In the network, molecules are nodes, and biological relationships between two nodes are represented by lines. Solid lines between molecules show a direct physical relationship, whereas dotted lines show indirect functional relationships. (a) The five blue molecules in the center of the network represent common highly linked molecules. Red molecules represent CRC-related genes, and green molecules represent matrine-related proteins in the surrounding area of the network. In the Ingenuity Knowledge Database, “CP” is an abbreviation for “canonical pathway,” which represents a signaling pathway related to the highly linked molecules. “FC” is an abbreviation for “functional characteristic,” which represents functions related to the highly linked molecules. (b) Purple symbols represent highly linked molecules, and yellow symbols represent the molecules in the HMGB1 signaling pathway.
